Antigen processing and presentation - Homo sapiens (human)
KEGG pathway hsa04612
Organism: Homo sapiens (human) (Eukaryotes > Animals > Mammals > Primates)
Class: Organismal Systems > Immune system

[Interactions and regulation]
* IFNG activates PSME3/PSME1/PSME2.
* TNF activates PSME3/PSME1/PSME2.
* TAPBPL/TAPBP binds HLA-A group (HLA-A, HLA-B, HLA-C, HLA-E, HLA-F, HLA-G) and TAP1/TAP2.
* HLA-A group changes state to HLA-A group.
* HLA-A group activates KIR2DS2 group (KIR2DS2, KIR3DL3, KIR2DL1, KIR2DL2, KIR2DL3, KIR2DL4, KIR2DS1, KIR2DS3, KIR2DS4, KIR2DS5, KIR3DL1, KIR3DL2, KIR3DS1, KLRC1, KLRC2, KLRC3, KLRD1, KIR2DL5A, KLRC4, 112268355 [KIR3DL]).
* CD8A/CD8B/CD8B2 binds HLA-A group.
* LGMN activates CD74.
* CD74 changes state to CD74.
* CTSB/CTSL/CTSS activates CD74.
* HLA-DMA group (HLA-DMA, HLA-DMB, HLA-DOA, HLA-DOB, HLA-DPA1, HLA-DPB1, HLA-DQA1, HLA-DQA2, HLA-DQB1, HLA-DQB2, HLA-DRA, HLA-DRB1, HLA-DRB3, HLA-DRB4, HLA-DRB5) activates CD74.
* CD4 binds HLA-DMA group.
* CIITA activates RFX5/RFXAP/RFXANK, CREB1 and NFYA/NFYB/NFYC.
* HLA-DMA group changes state to HLA-DMA group.

[Genes]
* KIR2DS2 (100132285): killer cell immunoglobulin like receptor, two Ig domains and short cytoplasmic tail 2 [K07982]
* PSME3 (10197): proteasome activator subunit 3 [K06698]
* IFI30 (10437): IFI30 lysosomal thiol reductase [K08059]
* 112268355: killer cell immunoglobulin-like receptor 3DS1-like [K07980]
* KIR3DL3 (115653): killer cell immunoglobulin like receptor, three Ig domains and long cytoplasmic tail 3 [K07980]
* CREB1 (1385): cAMP responsive element binding protein 1 [K05870]
* CTSB (1508): cathepsin B [K01363; EC 3.4.22.1]
* CTSL (1514): cathepsin L [K01365; EC 3.4.22.15]
* CTSS (1520): cathepsin S [K01368; EC 3.4.22.27]
* PDIA3 (2923): protein disulfide isomerase family A member 3 [K08056; EC 5.3.4.1]
* HLA-A (3105): major histocompatibility complex, class I, A [K06751]
* HLA-B (3106): major histocompatibility complex, class I, B [K06751]
* HLA-C (3107): major histocompatibility complex, class I, C [K06751]
* HLA-DMA (3108): major histocompatibility complex, class II, DM alpha [K06752]
* HLA-DMB (3109): major histocompatibility complex, class II, DM beta [K06752]
* HLA-DOA (3111): major histocompatibility complex, class II, DO alpha [K06752]
* HLA-DOB (3112): major histocompatibility complex, class II, DO beta [K06752]
* HLA-DPA1 (3113): major histocompatibility complex, class II, DP alpha 1 [K06752]
* HLA-DPB1 (3115): major histocompatibility complex, class II, DP beta 1 [K06752]
* HLA-DQA1 (3117): major histocompatibility complex, class II, DQ alpha 1 [K06752]
* HLA-DQA2 (3118): major histocompatibility complex, class II, DQ alpha 2 [K06752]
* HLA-DQB1 (3119): major histocompatibility complex, class II, DQ beta 1 [K06752]
* HLA-DQB2 (3120): major histocompatibility complex, class II, DQ beta 2 [K06752]
* HLA-DRA (3122): major histocompatibility complex, class II, DR alpha [K06752]
* HLA-DRB1 (3123): major histocompatibility complex, class II, DR beta 1 [K06752]
* HLA-DRB3 (3125): major histocompatibility complex, class II, DR beta 3 [K06752]
* HLA-DRB4 (3126): major histocompatibility complex, class II, DR beta 4 [K06752]
* HLA-DRB5 (3127): major histocompatibility complex, class II, DR beta 5 [K06752]
* HLA-E (3133): major histocompatibility complex, class I, E [K06751]
* HLA-F (3134): major histocompatibility complex, class I, F [K06751]
* HLA-G (3135): major histocompatibility complex, class I, G [K06751]
* HSPA1A (3303): heat shock protein family A (Hsp70) member 1A [K03283]
* HSPA1B (3304): heat shock protein family A (Hsp70) member 1B [K03283]
* HSPA1L (3305): heat shock protein family A (Hsp70) member 1 like [K03283]
* HSPA2 (3306): heat shock protein family A (Hsp70) member 2 [K03283, K26598]
* HSPA4 (3308): heat shock protein family A (Hsp70) member 4 [K09489]
* HSPA5 (3309): heat shock protein family A (Hsp70) member 5 [K09490; EC 5.6.1.10]
* HSPA6 (3310): heat shock protein family A (Hsp70) member 6 [K03283]
* HSPA8 (3312): heat shock protein family A (Hsp70) member 8 [K03283]
* HSP90AA1 (3320): heat shock protein 90 alpha family class A member 1 [K04079]
* HSP90AB1 (3326): heat shock protein 90 alpha family class B member 1 [K04079]
* IFNG (3458): interferon gamma [K04687]
* KIR2DL1 (3802): killer cell immunoglobulin like receptor, two Ig domains and long cytoplasmic tail 1 [K07981]
* KIR2DL2 (3803): killer cell immunoglobulin like receptor, two Ig domains and long cytoplasmic tail 2 [K07981]
* KIR2DL3 (3804): killer cell immunoglobulin like receptor, two Ig domains and long cytoplasmic tail 3 [K07981]
* KIR2DL4 (3805): killer cell immunoglobulin like receptor, two Ig domains and long cytoplasmic tail 4 [K24231]
* KIR2DS1 (3806): killer cell immunoglobulin like receptor, two Ig domains and short cytoplasmic tail 1 [K07982]
* KIR2DS3 (3808): killer cell immunoglobulin like receptor, two Ig domains and short cytoplasmic tail 3 [K07982]
* KIR2DS4 (3809): killer cell immunoglobulin like receptor, two Ig domains and short cytoplasmic tail 4 (gene/pseudogene) [K07982]
* KIR2DS5 (3810): killer cell immunoglobulin like receptor, two Ig domains and short cytoplasmic tail 5 [K07982]
* KIR3DL1 (3811): killer cell immunoglobulin like receptor, three Ig domains and long cytoplasmic tail 1 [K07980]
* KIR3DL2 (3812): killer cell immunoglobulin like receptor, three Ig domains and long cytoplasmic tail 2 [K07980]
* KIR3DS1 (3813): killer cell immunoglobulin like receptor, three Ig domains and short cytoplasmic tail 1 [K07980]
* KLRC1 (3821): killer cell lectin like receptor C1 [K06541]
* KLRC2 (3822): killer cell lectin like receptor C2 [K24233]
* KLRC3 (3823): killer cell lectin like receptor C3 [K24233]
* KLRD1 (3824): killer cell lectin like receptor D1 [K06516]
* CIITA (4261): class II major histocompatibility complex transactivator [K08060; EC 2.7.11.1]
* NFYA (4800): nuclear transcription factor Y subunit alpha [K08064]
* NFYB (4801): nuclear transcription factor Y subunit beta [K08065]
* NFYC (4802): nuclear transcription factor Y subunit gamma [K08066]
* TAPBPL (55080): TAP binding protein like [K28445]
* LGMN (5641): legumain [K01369; EC 3.4.22.34]
* B2M (567): beta-2-microglobulin [K08055]
* PSME1 (5720): proteasome activator subunit 1 [K06696]
* PSME2 (5721): proteasome activator subunit 2 [K06697]
* KIR2DL5A (57292): killer cell immunoglobulin like receptor, two Ig domains and long cytoplasmic tail 5A [K24232]
* RFX5 (5993): regulatory factor X5 [K08061]
* RFXAP (5994): regulatory factor X associated protein [K08063]
* TAP1 (6890): transporter 1, ATP binding cassette subfamily B member [K05653; EC 7.4.2.14]
* TAP2 (6891): transporter 2, ATP binding cassette subfamily B member [K05654; EC 7.4.2.14]
* TAPBP (6892): TAP binding protein [K08058]
* TNF (7124): tumor necrosis factor [K03156]
* CALR (811): calreticulin [K08057]
* CANX (821): calnexin [K08054]
* KLRC4 (8302): killer cell lectin like receptor C4 [K24234]
* RFXANK (8625): regulatory factor X associated ankyrin containing protein [K08062]
* CD4 (920): CD4 molecule [K06454]
* CD8A (925): CD8 subunit alpha [K06458]
* CD8B (926): CD8 subunit beta [K06459]
* CD8B2 (927): CD8B family member 2 [K06459]
* CD74 (972): CD74 molecule [K06505]

[Network elements]
* Antigen processing and presentation by MHC class I molecules (N00363): TAP1/2 == TAPBP == (PDIA3+CALR) -> (MHCI+B2M)
* Antigen processing and presentation by MHC class II molecules (N00590): CD74 -> MHCII

[Drugs]
* Etanercept (USAN/INN); Adalimumab (USAN/INN); Infliximab (USAN/INN); Apolizumab (USAN/INN); Certolizumab pegol (USAN/INN); Glatiramer acetate (JAN/USAN); Priliximab (USAN/INN); Afelimomab (INN); Petesicatib (USAN); Olgotrelvir (USAN); Olgotrelvir sodium (USAN); Zimistobart; Monalizumab (USAN/INN); Dibotatug (USAN/INN)

[Related pathways]
* Proteasome; Natural killer cell mediated cytotoxicity; T cell receptor signaling pathway

[References]
* Trombetta ES and Mellman I. Cell biology of antigen processing in vitro and in vivo. Annu Rev Immunol 23:975-1028 (2005) doi:10.1146/annurev.immunol.22.012703.104538
* Inaba K and Inaba M. Antigen recognition and presentation by dendritic cells. Int J Hematol 81:181-7 (2005) doi:10.1532/IJH97.04200
* Heath WR and Carbone FR. Cross-presentation in viral immunity and self-tolerance. Nat Rev Immunol 1:126-34 (2001) doi:10.1038/35100512
* Abele R and Tampe R. The ABCs of immunology: structure and function of TAP, the transporter associated with antigen processing. Physiology (Bethesda) 19:216-24 (2004) doi:10.1152/physiol.00002.2004
* Reith W et al. Regulation of MHC class II gene expression by the class II transactivator. Nat Rev Immunol 5:793-806 (2005) doi:10.1038/nri1708
* Honey K and Rudensky AY. Lysosomal cysteine proteases regulate antigen presentation. Nat Rev Immunol 3:472-82 (2003) doi:10.1038/nri1110
* Sercarz EE and Maverakis E. Mhc-guided processing: binding of large antigen fragments. Nat Rev Immunol 3:621-9 (2003) doi:10.1038/nri1149
* Ackerman AL and Cresswell P. Cellular mechanisms governing cross-presentation of exogenous antigens. Nat Immunol 5:678-84 (2004) doi:10.1038/ni1082
* Cresswell P et al. Mechanisms of MHC class I-restricted antigen processing and cross-presentation. Immunol Rev 207:145-57 (2005) doi:10.1111/j.0105-2896.2005.00316.x
* Zika E and Ting JP. Epigenetic control of MHC-II: interplay between CIITA and histone-modifying enzymes. Curr Opin Immunol 17:58-64 (2005) doi:10.1016/j.coi.2004.11.008
* Reith W and Mach B. The bare lymphocyte syndrome and the regulation of MHC expression. Annu Rev Immunol 19:331-73 (2001) doi:10.1146/annurev.immunol.19.1.331
* Lizee G et al. Tails of wonder: endocytic-sorting motifs key for exogenous antigen presentation. Trends Immunol 26:141-9 (2005) doi:10.1016/j.it.2005.01.005
* Watts C. The exogenous pathway for antigen presentation on major histocompatibility complex class II and CD1 molecules. Nat Immunol 5:685-92 (2004) doi:10.1038/ni1088
* Kaufmann SH and Schaible UE. Antigen presentation and recognition in bacterial infections. Curr Opin Immunol 17:79-87 (2005) doi:10.1016/j.coi.2004.12.004
* Groettrup M et al. Proteasomes in immune cells: more than peptide producers? Nat Rev Immunol 10:73-8 (2010) doi:10.1038/nri2687
